Relations of Homo sapiens PLD4 in HumanCyc, through Pathway Commons
These relations were computed from reaction records, so a cited paper may support only one of the underlying steps.

PLD4 catalyses a step that follows the step catalysed by CEPT1 [PMID 8530346, 9140189, 9761774, 10191259, 10893425, 12216837 and 1 more]; CHPT1; LPCAT1 [PMID 8530346, 9140189, 9761774, 16243729, 16704971, 16864775 and 4 more]; LPCAT2 [PMID 8530346, 9140189, 9761774, 16243729, 16704971, 16864775 and 4 more]; LPCAT3 [PMID 8530346, 9140189, 9761774, 16243729, 16704971, 16864775 and 4 more]; LPCAT4 [PMID 8530346, 9140189, 9761774, 16243729, 16704971, 16864775 and 4 more].
PLD4 catalyses a step that precedes the step catalysed by CDS1 [PMID 9115637]; CDS2 [PMID 9889000]; CHAT [PMID 1339386, 8530346, 9140189, 9761774, 9973503, 10224668 and 2 more]; CHDH [PMID 23906661]; CHKA [PMID 8530346, 9140189, 9761774, 9973503, 10224668, 15294978 and 3 more]; CHKB [PMID 8530346, 9140189, 9761774, 9973503, 10224668, 15294978 and 3 more]; PCNA [PMID 9889000]; PLPP1; PLPP2; PLPP3; PLPP4 [PMID 9973503, 10224668, 15294978, 16497229, 17590538]; PLPPR2; PLPPR3; PLPPR4; PROKR2 [PMID 9889000]; TMEM230 [PMID 9889000].